# bilorphin
Type: synthetic organic

Targets:
δ receptor [OPRD1] (agonist; pKi 6.7; human; PMID 31611414)
κ receptor [OPRK1] (agonist; pKi 6.1; human; PMID 31611414)
μ receptor [OPRM1] (agonist; pKi 9.0; human; PMID 31611414)